Nono-Nr5a2-Sfpq complex
Organism: Mus musculus
Source: CORUM 5.0

Subunits:
1. Nono
2. Nr5a2
3. Sfpq